Regulon: HrcA regulon
Species: Clostridium acetobutylicum ATCC 824
Database: RegPrecise 3
Biological process: Heat shock response
Effector: Heat shock
Regulator family: HrcA
Regulator locus tag: CAC1280
Regulog: HrcA - Clostridia-1
Regulator type: Transcription factor
Regulation mode: repressor
Size: 7 genes in 3 operons
Method: comparative genomics reconstruction; positions are relative to the first gene's start codon

Regulated operons:
- hrcA-grpE-dnaK-dnaJ. Site: TTAGCACTCAAAGAGAGTGAGTGCTAA at -42 (score 7.6). Genes: hrcA (CAC1280): Heat-inducible transcription repressor HrcA; grpE (CAC1281): Heat shock protein GrpE; dnaK (CAC1282): Chaperone protein DnaK; dnaJ (CAC1283): Chaperone protein DnaJ.
- htpG. Site: TTAGCACTCGTTGATATAGAGTGCTAA at -116 (score 7.7). Genes: htpG (CAC3315): Chaperone protein HtpG.
- groES-groEL. Site: TTAGCACTCAAGATTAACGAGTGCTAA at -106 (score 7.7). Genes: groES (CAC2704): Heat shock protein 60 family co-chaperone GroES; groEL (CAC2703): Heat shock protein 60 family chaperone GroEL.
